L-histidine biosynthesis in Rippkaea orientalis (strain PCC 8801 / RF-1) (Cyanothece sp. (strain PCC 8801))

Class: Amino-acid biosynthesis

Sub-pathway: L-histidine from 5-phospho-alpha-D-ribose 1-diphosphate
Step 1 of 9: ATP phosphoribosyltransferase, gene hisG (PCC8801_3353), UniProt B7JZB1, EC 2.4.2.17
  1-(5-phospho-beta-D-ribosyl)-ATP + diphosphate = 5-phospho-alpha-D-ribose 1-diphosphate + ATP [RHEA:18473]
  Location: Cytoplasm
  Function: Catalyzes the condensation of ATP and 5-phosphoribose 1-diphosphate to form N'-(5'-phosphoribosyl)-ATP (PR-ATP). Has a crucial role in the pathway because the rate of histidine biosynthesis seems to be controlled primarily by regulation of HisG enzymatic activity.
  Evidence for the pathway: by sequence model
Step 1 of 9: ATP phosphoribosyltransferase regulatory subunit, gene hisZ (PCC8801_1354), UniProt B7K4F1
  Location: Cytoplasm
  Function: Required for the first step of histidine biosynthesis. May allow the feedback regulation of ATP phosphoribosyltransferase activity by histidine.
  Evidence for the pathway: by sequence model
Step 4 of 9: 1-(5-phosphoribosyl)-5-[(5-phosphoribosylamino)methylideneamino] imidazole-4-carboxamide isomerase, gene hisA (PCC8801_0331), UniProt B7K3A9, EC 5.3.1.16
  1-(5-phospho-beta-D-ribosyl)-5-[(5-phospho-beta-D-ribosylamino)methylideneamino]imidazole-4-carboxamide = 5-[(5-phospho-1-deoxy-D-ribulos-1-ylimino)methylamino]-1-(5-phospho-beta-D-ribosyl)imidazole-4-carboxamide [RHEA:15469]
  Location: Cytoplasm
  Evidence for the pathway: by sequence model
Step 7 of 9: Histidinol-phosphate aminotransferase, gene hisC (PCC8801_1472), UniProt B7JUI4, EC 2.6.1.9
  L-histidinol phosphate + 2-oxoglutarate = 3-(imidazol-4-yl)-2-oxopropyl phosphate + L-glutamate [RHEA:23744]
  Cofactors: pyridoxal 5'-phosphate
  Evidence for the pathway: by sequence model
